MNXR180284: Glyceraldehyde 3-phosphate dehydrogenase (phosphorylating)

Reaction: NADH (MNXM10) + 1,3-diphosphateglycerate (MNXM179158) = D-glyceraldehyde 3-phosphate (MNXM1372045) + NAD(+) (MNXM8) + phosphate (MNXM9)
Not balanced or not checked.
EC numbers: 1.2.1.12 (glyceraldehyde-3-phosphate dehydrogenase (phosphorylating))

The same reaction in each source database:
- ModelSEED rxn33210 (Glyceraldehyde 3-phosphate dehydrogenase (phosphorylating); rxn309_c): NAD + Phosphate + 2 H+ + Glyceraldehyde3-phosphate = NADH + 1,3-diphosphateglycerate
- ModelSEED rxn33274 (Glyceraldehyde 3-phosphate dehydrogenase (phosphorylating); rxn309_p): NAD + Phosphate + 2 H+ + Glyceraldehyde3-phosphate = NADH + 1,3-diphosphateglycerate
- ModelSEED rxn33275 (Glyceraldehyde 3-phosphate dehydrogenase (phosphorylating); rxn309_m): NAD + Phosphate + 2 H+ + Glyceraldehyde3-phosphate = NADH + 1,3-diphosphateglycerate
